L-isoleucine biosynthesis in Acidobacterium capsulatum (strain ATCC 51196 / DSM 11244 / BCRC 80197 / JCM 7670 / NBRC 15755 / NCIMB 13165 / 161)

Class: Amino-acid biosynthesis

Sub-pathway: L-isoleucine from 2-oxobutanoate
Step 2 of 4: Ketol-acid reductoisomerase (NADP(+)), gene ilvC (ACP_3464), UniProt C1F6Z5, EC 1.1.1.86
  (2R)-2,3-dihydroxy-3-methylbutanoate + NADP(+) = (2S)-2-acetolactate + NADPH + H(+) [RHEA:22068]
  (2R,3R)-2,3-dihydroxy-3-methylpentanoate + NADP(+) = (S)-2-ethyl-2-hydroxy-3-oxobutanoate + NADPH + H(+) [RHEA:13493]
  Cofactors: Mg(2+)
  Evidence for the pathway: by sequence model
